Reaction: N-Methyl-4-piperidone (MNXM1133038) + NADPH (MNXM738702) = N-Methylpiperidin-4-ol (MNXM1137302) + NADP(+) (MNXM5)
Not balanced or not checked.
Compounds:
- N-Methyl-4-piperidone (MNXM1133038; sabiorkM:31641), C6H11NO, charge 0, SMILES CN1CCC(=O)CC1
- NADPH (MNXM738702; chebi:57783), C21H26N7O17P3, charge -4, SMILES NC(=O)C1=CN([C@@H]2O[C@H](COP(=O)([O-])OP(=O)([O-])OC[C@H]3O[C@@H](N4C=NC5=C4N=CN=C5N)[C@H](OP(=O)([O-])[O-])[C@@H]3O)[C@@H](O)[C@H]2O)C=CC1
- N-Methylpiperidin-4-ol (MNXM1137302; sabiorkM:31642)
- NADP(+) (MNXM5; chebi:58349), C21H25N7O17P3, charge -3, SMILES NC(=O)C1=CC=C[N+]([C@@H]2O[C@H](COP(=O)([O-])OP(=O)([O-])OC[C@H]3O[C@@H](N4C=NC5=C4N=CN=C5N)[C@H](OP(=O)([O-])[O-])[C@@H]3O)[C@@H](O)[C@H]2O)=C1

The same reaction in each source database:
- SABIO-RK: H+ + NADPH + N-Methyl-4-piperidone = NADP+ + N-Methylpiperidin-4-ol

Names: tropinone reductase I
EC numbers: 1.1.1.206 (tropinone reductase I)
Source identifiers: SABIO-RK 15516
MetaNetX MNXR194950
